icilin
Homo sapiens, Comparative Toxicogenomics Database, MeSH C490483

Icilin affects the expression of mRNA:
- CDKN1A (PMID 35236803)

Icilin results in increased activity of protein:
- TRPM8 (PMID 16174775)

Interactions in context:
- TRPM8 protein affects the reaction [icilin affects the expression of CDKN1A mRNA] (PMID 35236803)
- icilin promotes the reaction [TRPM8 protein results in increased transport of Calcium] (PMID 17517434)
- [icilin results in increased activity of TRPM8 protein] which results in increased transport of Calcium (PMID 16174775)
- TRPM8 protein results in increased susceptibility to icilin (PMID 29658714)

Effects on cell and tissue processes:
- icilin results in decreased DNA replication, in HaCaT Cells (PMID 35236803)
- icilin results in increased DNA replication, in Epithelial Cells, Cell Line, Tumor (PMID 35236803)
- TRPM8 protein affects the reaction [icilin results in decreased DNA replication], in HaCaT Cells (PMID 35236803)
- TRPM8 protein affects the reaction [icilin results in increased DNA replication], in Epithelial Cells, Cell Line, Tumor (PMID 35236803)
- [TRPM8 protein results in increased susceptibility to icilin] which results in increased positive regulation of calcium ion import across plasma membrane, in HEK293 Cells (PMID 29658714)
- icilin results in increased positive regulation of cytosolic calcium ion concentration, in Cornea, Keratinocytes, Cell Line, Transformed (PMID 30524369)
- N-(3-aminopropyl)-2-(((3-methylphenyl) methyl)oxy)-N-(2-thienylmethyl)benzamide hydrochloride salt inhibits the reaction [icilin results in increased positive regulation of cytosolic calcium ion concentration], in Cornea, Keratinocytes, Cell Line, Transformed (PMID 30524369)
- N-(4-tert-butylphenyl)-4-(3-chloropyridin-2-yl)tetrahydropyrazine-1(2H)-carboxamide inhibits the reaction [icilin results in increased positive regulation of cytosolic calcium ion concentration], in Cornea, Keratinocytes, Cell Line, Transformed (PMID 30524369)
- icilin results in increased positive regulation of monoatomic ion transmembrane transport, in Cornea, Keratinocytes, Cell Line, Transformed (PMID 30524369)
- N-(4-tert-butylphenyl)-4-(3-chloropyridin-2-yl)tetrahydropyrazine-1(2H)-carboxamide inhibits the reaction [icilin results in increased positive regulation of monoatomic ion transmembrane transport], in Cornea, Keratinocytes, Cell Line, Transformed (PMID 30524369)
